# Ergostane sterols

SwissLipids class SLM:000501268.
Parent class: Ergostane derivatives
ChEBI: CHEBI:131642
Lipid structures in the class: 10